KPNA7: pathway-derived functional interactions
Reactome functional interaction network. Organism: Homo sapiens.

KPNA7 is acted on by [catalysis] AAAS, NDC1, NUP107, NUP133, NUP153, NUP155, NUP160, NUP188, NUP205, NUP210, NUP214, NUP35, NUP37, NUP42, NUP43, NUP50, NUP54, NUP58, NUP62, NUP85, NUP88, NUP93, NUP98, POM121, POM121C, RAE1, RANBP2, SEC13, SEH1L, TPR.
KPNA7 is inhibited by (-) [inhibition] ISG15.